E3 ubiquitin ligase: SPOP (speckle type BTB/POZ protein)
Species: Gallus gallus
Database: UbiBrowser, known E3 ligase substrates
Description: E3 family: Other

Substrates (1):
- MYD88 (MYD88 innate immune signal transduction adaptor): PMID 32365080
